Ifit2 (MGI:MGI:99449)
Organism: Mus musculus
Type: Gene Ontology causal activity model

Annotated activities:
- Ifit2 acts causally upstream of or within cellular response to interferon-alpha [direct assay: PMID 7896268]
- Ifit2 acts causally upstream of or within antiviral innate immune response [direct assay: PMID 31390091]